# Glucocapparin
KEGG compound C08404
Also called: Methyl glucosinolate

## Properties
* Formula: C8H15NO9S2
* Exact mass: 333.0188
* Mol weight: 333.34

## Classification
* Phytochemical compounds > Amino acid related compounds > Glucosinolates > Glucosinolates derived from alanine

## Cross-references
* CAS: 497-77-8
* PubChem: 10600
* KNApSAcK: C00001465
* NIKKAJI: J984.684K
